SUMOylation

Organism: Homo sapiens
Source: Reactome R-HSA-2990846; GO: protein sumoylation (GO:0016925)

Small Ubiquitin-like MOdifiers (SUMOs) are a family of 3 proteins (SUMO1,2,3) that are reversibly conjugated to lysine residues of target proteins via a glycine-lysine isopeptide bond (reviewed in Hay 2013, Hannoun et al. 2010, Gareau and Lima 2010, Wilkinson and Henley 2010, Wang and Dasso 2009). Proteomic methods have yielded estimates of hundreds of target proteins. Targets are mostly located in the nucleus and therefore SUMOylation disproportionately affects gene expression.
SUMOs are initially translated as proproteins possessing extra amino acid residues at the C-terminus which are removed by the SUMO processing endoproteases SENP1,2,5 (Hay 2007). Different SENPs have significantly different efficiencies with different SUMOs. The processing exposes a glycine residue at the C-terminus that is activated by ATP-dependent thiolation at cysteine-173 of UBA2 in a complex with SAE1, the E1 complex. The SUMO is transferred from E1 to cysteine-93 of a single E2 enzyme, UBC9 (UBE2I). UBC9 with or, in some cases, without an E3 ligase conjugates the glycine C-terminus of SUMO to an epsilon amino group of a lysine residue on the target protein. SUMO2 and SUMO3 may then be further polymerized, forming chains. SUMO1 is unable to form polymers.
Conjugated SUMO can act as a biinding site for proteins possessing SUMO interaction motifs (SIMs) and can also directly affect the formation of complexes between the target protein and other proteins.
Conjugated SUMOs are removed by cleavage of the isopeptide bond by processing enzymes SENP1,2,3,5. The processing enzymes SENP6 and SENP7 edit chains of SUMO2 and SUMO3.
PMID: 20674646, 21102611, 23514139, 17768054, 20462400, 19923268

Part of: Post-translational protein modification
Sub-pathways:
- Processing and activation of SUMO
- SUMO E3 ligases SUMOylate target proteins

Participating genes (sub-pathways included) (176): AAAS, AR, AURKA, AURKB, BIRC5, BLM, BMI1, BRCA1, CASP8AP2, CBX2, CBX4, CBX5, CBX8, CDCA8, CDKN2A, CETN2, CHD3, CREBBP, CTBP1, DAXX, DDX17, DDX5, DNMT1, DNMT3A, DNMT3B, EID3, EIF2AK2, EP300, ESR1, FOXL2, H4C1, HDAC1, HDAC2, HDAC4, HDAC7, HERC2, HIC1, HIPK2, HNRNPC, HNRNPK, IKBKE, IKBKG, INCENP, ING2, L3MBTL2, MBD1, MDC1, MDM2, MITF, MRTFA, MTA1, NCOA1, NCOA2, NCOR2, NDC1, NFKB2, NFKBIA, NOP58, NPM1, NR1H2, NR1H3, NR1H4, NR1I2, NR2C1, NR3C1, NR3C2, NR4A2, NR5A1, NR5A2, NRIP1, NSMCE1, NSMCE2, NSMCE3, NSMCE4A, NUP107, NUP133, NUP153, NUP155, NUP160, NUP188, NUP205, NUP210, NUP214, NUP35, NUP37, NUP42, NUP43, NUP50, NUP54, NUP58, NUP62, NUP85, NUP88, NUP93, NUP98, PARK7, PARP1, PCGF2, PCNA, PGR, PHC1, PHC2, PHC3, PIAS1, PIAS2, PIAS3, PIAS4, PML, POM121, POM121C, PPARA, PPARG, PPARGC1A, RAD21, RAD52, RAE1, RANBP2, RANGAP1, RARA, RELA, RING1, RNF168, RNF2, RORA, RPA1, RWDD3, RXRA, SAE1, SAFB, SATB1, SATB2, SCMH1, SEC13, SEH1L, SENP1, SENP2, SENP5, SIN3A, SMC1A, SMC3, SMC5, SMC6, SP100, SP3, STAG1, STAG2, SUMO1, SUMO2, SUMO3, SUZ12, TDG, TFAP2A, TFAP2B, TFAP2C, THRA, THRB, TOP1, TOP2A, TOP2B, TOPORS, TP53, TP53BP1, TPR, TRIM27, TRIM28, UBA2, UBE2I, UHRF2, VDR, VHL, WRN, XPC, XRCC4, ZBED1, ZBTB35, ZNF350